Organism: Saccharomyces cerevisiae S288C
Source: CYC2008 curated catalogue

Subunits:
SKI2
SKI3
SKI8

Method: Affinity Capture-MS
References: PMID 18042677

Complex: Ski Complex